Tretinoin (part 12 of 15)
Homo sapiens, Comparative Toxicogenomics Database, MeSH D014212

- Tretinoin results in increased apoptotic process, in Hepatocytes, Cell Line, Tumor (PMID 11369141, 16411021, 17031849)
- Tretinoin results in increased apoptotic process, in Pancreas, Cell Line, Tumor (PMID 11590323)
- Tretinoin results in increased apoptotic process, in Myeloid Cells, Cell Line, Tumor (PMID 11783079)
- Tretinoin results in increased apoptotic process, in B-Lymphocytes, Tumor Cells, Cultured (PMID 12431242, 9342185)
- Tretinoin results in increased apoptotic process, in Neuroglia, Cell Line, Tumor (PMID 17960384)
- Tretinoin results in increased apoptotic process, in Skin, Tumor Cells, Cultured (PMID 12584166)
- Tretinoin results in increased apoptotic process, in Retina, Cell Line, Tumor (PMID 12795836)
- Tretinoin results in increased apoptotic process, in Granulocyte Precursor Cells, Tumor Cells, Cultured (PMID 14646545)
- Tretinoin results in increased apoptotic process, in Mesangial Cells, Cells, Cultured (PMID 15912649)
- Tretinoin results in increased apoptotic process, in Trophoblasts, Cell Line, Tumor (PMID 16461808)
- Tretinoin results in increased apoptotic process, in Neurons, Cell Line, Tumor (PMID 16568081)
- Tretinoin results in increased apoptotic process, in Esophagus, Epithelium, Cell Line, Tumor (PMID 16935849)
- Tretinoin results in increased apoptotic process, in Eosinophils, Cell Line, Tumor (PMID 17915318)
- Tretinoin results in increased apoptotic process, in Lymphoid Tissue, Cell Line, Tumor (PMID 20507312)
- Tretinoin results in increased apoptotic process, in Skin, Cell Line, Tumor (PMID 16109552)
- Tretinoin results in increased apoptotic process, in Neural Plate, Cell Line, Tumor (PMID 14519626)
- Tretinoin results in increased apoptotic process, in Gastrointestinal Tract, Stromal Cells, Cell Line, Tumor (PMID 21159206)
- Tretinoin results in increased apoptotic process, in Breast, Cell Line, Tumor (PMID 23830798)
- [Tretinoin results in increased cell differentiation] inhibits the reaction [Fenretinide results in increased apoptotic process], in HL-60 Cells (PMID 7811993)
- [Tretinoin results in increased expression of BCL2A1 mRNA] inhibits the reaction [Doxorubicin results in increased apoptotic process], in Leukocytes, Cell Line, Tumor (PMID 16572199)
- [Tretinoin results in increased MAPK cascade] which results in increased apoptotic process, in Mesangial Cells, Cells, Cultured (PMID 15912649)
- [Troglitazone co-treated with Tretinoin] results in increased apoptotic process, in Mammary Glands, Human, Epithelial Cells, Tumor Cells, Cultured (PMID 9671760)
- [Troglitazone co-treated with Tretinoin] results in increased apoptotic process, in Mammary Glands, Human, Cell Line, Tumor (PMID 9671760)
- Tretinoin affects ATP metabolic process, in Bone Marrow Cells, Cell Line, Tumor (PMID 33167477)
- Tretinoin affects ATP metabolic process, in Bone Marrow Cells, Cell Line, Tumor, Mitochondria (PMID 33167477)
- [Tretinoin affects ATP metabolic process] which affects the abundance of Adenosine Triphosphate, in Bone Marrow Cells, Cell Line, Tumor (PMID 33167477)
- [Tretinoin affects ATP metabolic process] which affects the abundance of Adenosine Triphosphate, in Bone Marrow Cells, Cell Line, Tumor, Mitochondria (PMID 33167477)
- Tretinoin results in increased atrial cardiac muscle cell differentiation, in Induced Pluripotent Stem Cells (PMID 30416051)
- bafilomycin A inhibits the reaction [Tretinoin results in increased autophagy], in Bone Marrow, Myeloid Cells, Cell Line, Tumor (PMID 20574048)
- Tretinoin results in increased autophagy, in Bone Marrow, Myeloid Cells, Cell Line, Tumor (PMID 20574048)
- Tretinoin results in increased autophagy, in HL-60 Cells (PMID 29743969)
- Tretinoin results in increased autophagy, in Blood, Cell Line, Tumor (PMID 29743969)
- [Chir 99021 co-treated with BMP4 protein co-treated with FGF10 protein co-treated with FGF7 protein co-treated with Tretinoin] results in increased bronchiole development, in Pharynx, Endoderm, Pluripotent Stem Cells (PMID 35267148)
- [Chir 99021 co-treated with BMP4 protein co-treated with FGF10 protein co-treated with FGF7 protein co-treated with Tretinoin] results in increased bud outgrowth involved in lung branching, in Pharynx, Endoderm, Pluripotent Stem Cells (PMID 35267148)
- [Tretinoin co-treated with Arsenic Trioxide] results in increased calcium-dependent cysteine-type endopeptidase activity, in Blood, Cell Line, Tumor (PMID 37446117)
- Tretinoin results in decreased calcium-dependent phospholipase A2 activity, in Synovial Fluid (PMID 3218613)
- ARHGDIB protein inhibits the reaction [Tretinoin results in decreased cell chemotaxis], in HL-60 Cells (PMID 36793247)
- Tretinoin results in decreased cell chemotaxis, in HL-60 Cells (PMID 36793247)
- Tretinoin results in decreased cell chemotaxis, in Cervix Uteri, Cell Line, Tumor (PMID 38251951)
- [Tretinoin results in increased positive regulation of phenotypic switching] which affects cell communication, in Myeloid Progenitor Cells, Tumor Cells, Cultured (PMID 32929351)
- BCL2 protein inhibits the reaction [Tretinoin affects the reaction [Cisplatin results in decreased cell cycle]], in Ovary, Cell Line, Tumor (PMID 12012012)
- CCND1 protein inhibits the reaction [Tretinoin inhibits the reaction [IGF1 protein results in increased cell cycle]], in Mammary Glands, Human, Cell Line, Tumor (PMID 16565789)
- CSF1R promotes the reaction [Tretinoin results in decreased cell cycle], in HL-60 Cells (PMID 9158000)
- Curcumin promotes the reaction [Tretinoin affects cell cycle], in HL-60 Cells (PMID 9112257)
- Ro 41-5253 inhibits the reaction [Tretinoin results in decreased cell cycle], in Lymphoid Tissue, Cell Line, Tumor (PMID 20507312)
- Tretinoin affects cell cycle, in Skin, Tumor Cells, Cultured (PMID 12584166)
- Tretinoin affects the reaction [Cisplatin results in decreased cell cycle], in Ovary, Cell Line, Tumor (PMID 12012012)
- [Tretinoin co-treated with salvin] results in decreased cell cycle, in HL-60 Cells (PMID 11504768)
- Tretinoin inhibits the reaction [Benzo(a)pyrene results in increased cell cycle], in Embryo, Mammalian, Lung, Fibroblasts, Cells, Cultured (PMID 16406622)
- Tretinoin inhibits the reaction [Estrogens results in increased cell cycle], in Ovary, Cell Line, Tumor (PMID 9168803)
- Tretinoin inhibits the reaction [IGF1 protein results in increased cell cycle], in Ovary, Cell Line, Tumor (PMID 9168803)
- Tretinoin inhibits the reaction [IGF1 protein results in increased cell cycle], in Mammary Glands, Human, Cell Line, Tumor (PMID 16565789)
- Tretinoin inhibits the reaction [IGF1 protein results in increased cell cycle], in Endometrium, Cell Line, Tumor (PMID 16565789)
- Tretinoin inhibits the reaction [INS protein results in increased cell cycle], in Ovary, Cell Line, Tumor (PMID 9168803)
- Tretinoin promotes the reaction [CPG-oligonucleotide results in increased cell cycle], in B-Lymphocytes, Cells, Cultured (PMID 17209053)
- Tretinoin promotes the reaction [Curcumin affects cell cycle], in HL-60 Cells (PMID 9112257)
- Tretinoin results in decreased cell cycle, in Neuroglia, Cell Line, Tumor (PMID 19001730, 8204442)
- Tretinoin results in decreased cell cycle, in HL-60 Cells (PMID 15383624, 9158000)
- Tretinoin results in decreased cell cycle, in Breast, Cell Line, Tumor (PMID 11519864)
- Tretinoin results in decreased cell cycle, in Retina, Cell Line, Tumor (PMID 12795836)
- Tretinoin results in decreased cell cycle, in Granulocyte Precursor Cells (PMID 18922099)
- Tretinoin results in decreased cell cycle, in Lymphoid Tissue, Cell Line, Tumor (PMID 20507312)
- Tretinoin results in decreased cell cycle, in Ovary, Cell Line, Tumor (PMID 9168803)
- Tretinoin results in decreased cell cycle, in Colon, Cell Line, Tumor (PMID 18304466)
- Acetylcysteine inhibits the reaction [[Tretinoin co-treated with Arsenic Trioxide] results in increased cell death], in Blood, Cell Line, Tumor (PMID 37446117)
- [Albendazole co-treated with Tretinoin] results in increased cell death, in Lung, Cell Line, Tumor (PMID 26498558)
- [Aminolevulinic Acid co-treated with Tretinoin] results in increased cell death, in Lung, Cell Line, Tumor (PMID 26498558)
- [Amiodarone co-treated with Tretinoin] results in increased cell death, in Lung, Cell Line, Tumor (PMID 26498558)
- [amiridine co-treated with Tretinoin] results in increased cell death, in Lung, Cell Line, Tumor (PMID 26498558)
- [Anastrozole co-treated with Tretinoin] results in increased cell death, in Lung, Cell Line, Tumor (PMID 26498558)
- [APP protein modified form co-treated with Tretinoin] results in increased cell death, in Cell Line, Tumor (PMID 19138859)
- Arsenic Trioxide promotes the reaction [Tretinoin results in increased cell death], in Bone Marrow, Myeloid Cells, Cell Line, Tumor (PMID 16107885)
- [Calcitriol co-treated with Tretinoin] results in increased cell death, in Lung, Cell Line, Tumor (PMID 26498558)
- [Cinanserin co-treated with Tretinoin] results in increased cell death, in Lung, Cell Line, Tumor (PMID 26498558)
- [Dextromethorphan co-treated with Tretinoin] results in increased cell death, in Lung, Cell Line, Tumor (PMID 26498558)
- [Dimethylphenylpiperazinium Iodide co-treated with Tretinoin] results in increased cell death, in Lung, Cell Line, Tumor (PMID 26498558)
- [Doxorubicin co-treated with Tretinoin] results in increased cell death, in Cell Line, Tumor (PMID 9131769)
- [DuP 697 co-treated with Tretinoin] results in increased cell death, in Lung, Cell Line, Tumor (PMID 26498558)
- [Ezetimibe co-treated with Tretinoin] results in increased cell death, in Lung, Cell Line, Tumor (PMID 26498558)
- [fluperlapine co-treated with Tretinoin] results in increased cell death, in Lung, Cell Line, Tumor (PMID 26498558)
- [Granisetron co-treated with Tretinoin] results in increased cell death, in Lung, Cell Line, Tumor (PMID 26498558)
- [huperzine A co-treated with Tretinoin] results in increased cell death, in Lung, Cell Line, Tumor (PMID 26498558)
- KU-32 compound inhibits the reaction [[APP protein modified form co-treated with Tretinoin] results in increased cell death], in Cell Line, Tumor (PMID 19138859)
- [nifekalant co-treated with Tretinoin] results in increased cell death, in Lung, Cell Line, Tumor (PMID 26498558)
- [Norethindrone co-treated with Tretinoin] results in increased cell death, in Lung, Cell Line, Tumor (PMID 26498558)
- [roxatidine acetate co-treated with Tretinoin] results in increased cell death, in Lung, Cell Line, Tumor (PMID 26498558)
- sabeluzole inhibits the reaction [[Doxorubicin co-treated with Tretinoin] results in increased cell death], in Cell Line, Tumor (PMID 9131769)
- TERT protein inhibits the reaction [Arsenic Trioxide promotes the reaction [Tretinoin results in increased cell death]], in Bone Marrow, Myeloid Cells, Cell Line, Tumor (PMID 16107885)
- [Testosterone co-treated with Tretinoin] results in increased cell death, in Lung, Cell Line, Tumor (PMID 26498558)
- TGM2 protein affects the reaction [Tretinoin inhibits the reaction [Arsenic Trioxide results in increased cell death]], in Blood, Cell Line, Tumor (PMID 37446117)
- [Timolol co-treated with Tretinoin] results in increased cell death, in Lung, Cell Line, Tumor (PMID 26498558)
- [Tretinoin co-treated with 4-methylhistamine] results in increased cell death, in HL-60 Cells (PMID 27368152)
- [Tretinoin co-treated with Arsenic Trioxide] results in increased cell death, in Granulocyte Precursor Cells, Cell Line, Tumor (PMID 18354491)
- [Tretinoin co-treated with Arsenic Trioxide] results in increased cell death, in Blood, Cell Line, Tumor (PMID 37446117)
- [Tretinoin co-treated with Clozapine] results in increased cell death, in HL-60 Cells (PMID 27368152)
- [Tretinoin co-treated with Doxorubicin] results in increased cell death, in HL-60 Cells (PMID 27368152)
- Tretinoin inhibits the reaction [Arsenic Trioxide results in increased cell death], in Blood, Cell Line, Tumor (PMID 37446117)
- Tretinoin promotes the reaction [D-65476 results in increased cell death], in Eosinophils, Cell Line, Tumor (PMID 17915318)
- Tretinoin promotes the reaction [nilotinib results in increased cell death], in Eosinophils, Cell Line, Tumor (PMID 17915318)
- Tretinoin results in increased cell death, in Mammary Glands, Human, Epithelial Cells, Cells, Cultured (PMID 10750663)
- Tretinoin results in increased cell death, in Bone Marrow, Myeloid Cells, Cell Line, Tumor (PMID 16107885)
- Tretinoin results in increased cell death, in Breast, Cell Line, Tumor (PMID 23830798)
- Tretinoin results in increased cell death, in Keratinocytes, Cells, Cultured (PMID 25240866)
- Tretinoin results in increased cell death, in Melanocytes, Cells, Cultured (PMID 24451020)
- [Tretinoin results in increased neuron differentiation] inhibits the reaction [Sodium Selenite inhibits the reaction [Cadmium Chloride results in increased cell death]], in Neurons, Cell Line, Tumor (PMID 29408665)
- [[Tretinoin results in increased neuron differentiation] which results in decreased susceptibility to Sodium Selenite] inhibits the reaction [Sodium Selenite inhibits the reaction [Cadmium Chloride results in increased cell death]], in Neurons, Cell Line, Tumor (PMID 29408665)
- [Tretinoin results in increased susceptibility to Clozapine] which results in increased cell death, in HL-60 Cells (PMID 27368152)
- 1,5-dihydroxyisoquinoline inhibits the reaction [Tretinoin results in increased cell differentiation], in Neutrophils (PMID 10713328)
- 1-(5-Isoquinolinesulfonyl)-2-Methylpiperazine inhibits the reaction [Capsaicin promotes the reaction [Tretinoin results in increased cell differentiation]], in HL-60 Cells (PMID 11408028)
- 1-(5-Isoquinolinesulfonyl)-2-Methylpiperazine inhibits the reaction [Tretinoin promotes the reaction [Capsaicin results in increased cell differentiation]], in HL-60 Cells (PMID 11408028)
- 2-(2-amino-3-methoxyphenyl)-4H-1-benzopyran-4-one inhibits the reaction [Capsaicin promotes the reaction [Tretinoin results in increased cell differentiation]], in HL-60 Cells (PMID 11408028)
- 2-(2-amino-3-methoxyphenyl)-4H-1-benzopyran-4-one inhibits the reaction [Tretinoin promotes the reaction [Capsaicin results in increased cell differentiation]], in HL-60 Cells (PMID 11408028)
- 2,4,6-tribromophenol promotes the reaction [Tretinoin results in increased cell differentiation], in Neurons, Cell Line, Tumor (PMID 14599456)
- 4-(4-fluorophenyl)-2-(4-hydroxyphenyl)-5-(4-pyridyl)imidazole inhibits the reaction [[Tretinoin co-treated with CPG-oligonucleotide] results in increased cell differentiation], in Plasma Cells, Cells, Cultured (PMID 17209053)
- Arsenic Trioxide promotes the reaction [Tretinoin results in increased cell differentiation], in HL-60 Cells (PMID 26892147)
- [Auranofin co-treated with Tretinoin] results in increased cell differentiation, in Bone Marrow, Myeloid Cells, Cell Line, Tumor (PMID 15159275)
- bisindolylmaleimide I inhibits the reaction [Capsaicin promotes the reaction [Tretinoin results in increased cell differentiation]], in HL-60 Cells (PMID 11408028)
- bisindolylmaleimide I inhibits the reaction [Tretinoin promotes the reaction [Capsaicin results in increased cell differentiation]], in HL-60 Cells (PMID 11408028)
- Capsaicin promotes the reaction [Tretinoin results in increased cell differentiation], in HL-60 Cells (PMID 11408028)
- chelerythrine inhibits the reaction [Capsaicin promotes the reaction [Tretinoin results in increased cell differentiation]], in HL-60 Cells (PMID 11408028)
- chelerythrine inhibits the reaction [Tretinoin promotes the reaction [Capsaicin results in increased cell differentiation]], in HL-60 Cells (PMID 11408028)
- [Chir 99021 co-treated with 4-(5-benzo(1,3)dioxol-5-yl-4-pyridin-2-yl-1H-imidazol-2-yl)benzamide co-treated with Tretinoin] affects cell differentiation, in Embryo, Mammalian, Stem Cells (PMID 31711903)
- [[Chir 99021 co-treated with 4-(5-benzo(1,3)dioxol-5-yl-4-pyridin-2-yl-1H-imidazol-2-yl)benzamide co-treated with Tretinoin] affects cell differentiation] which results in increased neural plate development, in Embryo, Mammalian, Stem Cells (PMID 31711903)
- [[Chir 99021 co-treated with 4-(5-benzo(1,3)dioxol-5-yl-4-pyridin-2-yl-1H-imidazol-2-yl)benzamide co-treated with Tretinoin] affects cell differentiation] which results in increased paraxial mesoderm development, in Embryo, Mammalian, Stem Cells (PMID 31711903)
- [CPG-oligonucleotide co-treated with Tretinoin] results in increased cell differentiation, in Plasma Cells, Cells, Cultured (PMID 17209053)
- CSF1R promotes the reaction [Tretinoin results in increased cell differentiation], in HL-60 Cells (PMID 9158000)
- CSF3 protein promotes the reaction [Tretinoin results in increased cell differentiation], in Granulocyte Precursor Cells, Cell Line, Tumor (PMID 12627849)
- Dexamethasone promotes the reaction [Tretinoin results in decreased cell differentiation], in HL-60 Cells (PMID 7909661)
- Dinoprostone inhibits the reaction [Indomethacin inhibits the reaction [[Tretinoin co-treated with Arsenic Trioxide] results in increased cell differentiation]], in Granulocyte Precursor Cells, Cell Line, Tumor (PMID 18354491)
- Gefitinib promotes the reaction [Tretinoin results in increased cell differentiation], in HL-60 Cells (PMID 18305561)
- HDAC3 protein affects the reaction [Tretinoin results in increased cell differentiation], in Blood, Cell Line, Tumor (PMID 36894687)
- HDAC3 protein affects the reaction [Tretinoin results in increased cell differentiation], in Spleen, Blood, Cell Line, Tumor (PMID 36894687)
- HNRNPK protein affects the reaction [[Puromycin co-treated with Tretinoin] results in increased cell differentiation], in Bone Marrow, Cell Line, Tumor (PMID 34058077)
- Indomethacin inhibits the reaction [[Tretinoin co-treated with Arsenic Trioxide] results in increased cell differentiation], in Granulocyte Precursor Cells, Cell Line, Tumor (PMID 18354491)
- Indomethacin inhibits the reaction [Tretinoin results in increased cell differentiation], in Granulocyte Precursor Cells, Cell Line, Tumor (PMID 18354491)
- Pentobarbital promotes the reaction [Tretinoin results in increased cell differentiation], in HL-60 Cells (PMID 1648909)
- [Puromycin co-treated with Tretinoin] results in increased cell differentiation, in Bone Marrow, Cell Line, Tumor (PMID 34058077)
- RGFP966 promotes the reaction [Tretinoin results in increased cell differentiation], in Blood, Cell Line, Tumor (PMID 36894687)
- RGFP966 promotes the reaction [Tretinoin results in increased cell differentiation], in Spleen, Blood, Cell Line, Tumor (PMID 36894687)
- [Ro 23-7553 co-treated with Tretinoin] results in increased cell differentiation, in Breast, Cell Line, Tumor (PMID 11519864)
- Ro 41-5253 inhibits the reaction [Tretinoin promotes the reaction [CPG-oligonucleotide results in increased cell differentiation]], in Plasma Cells (PMID 17209053)
- [romidepsin co-treated with Tretinoin] results in increased cell differentiation, in Blood, Cell Line, Tumor (PMID 36894687)
- salvin promotes the reaction [Tretinoin results in increased cell differentiation], in HL-60 Cells (PMID 11504768)
- [Sodium Selenite co-treated with Tretinoin] results in increased cell differentiation, in Granulocyte Precursor Cells, Cell Line, Tumor (PMID 12667344)
- Tretinoin affects cell differentiation, in Embryo, Mammalian, Stem Cells (PMID 31711903)
- [Tretinoin co-treated with Arsenic Trioxide] results in increased cell differentiation, in Granulocyte Precursor Cells, Cell Line, Tumor (PMID 18354491)
- [Tretinoin co-treated with CXCL12 protein] results in increased cell differentiation, in U937 Cells (PMID 17656649)
- [Tretinoin co-treated with Gefitinib] results in increased cell differentiation, in U937 Cells (PMID 18305561)
- [Tretinoin co-treated with [HNRNPK protein affects the susceptibility to Puromycin]] results in increased cell differentiation, in Bone Marrow, Cell Line, Tumor (PMID 34058077)
- [Tretinoin co-treated with RGFP966] results in increased cell differentiation, in Blood, Tumor Cells, Cultured (PMID 36894687)
- [Tretinoin co-treated with salvin] results in decreased cell differentiation, in HL-60 Cells (PMID 11504768)
- [Tretinoin co-treated with Tetradecanoylphorbol Acetate] results in increased cell differentiation, in Neurons, Cell Line, Tumor (PMID 32382956)
- Tretinoin promotes the reaction [Capsaicin results in increased cell differentiation], in HL-60 Cells (PMID 11408028)
- Tretinoin promotes the reaction [Curcumin results in increased cell differentiation], in HL-60 Cells, Granulocytes (PMID 9112257)
- Tretinoin promotes the reaction [RGFP966 results in increased cell differentiation], in Spleen, Blood, Cell Line, Tumor (PMID 36894687)
- Tretinoin results in decreased cell differentiation, in HL-60 Cells (PMID 7909661)
- Tretinoin results in decreased cell differentiation, in Cervix Uteri, Epithelial Cells, Cells, Cultured (PMID 7505756)
- Tretinoin results in increased cell differentiation, in HL-60 Cells (PMID 11408028, 11504768, 14535836)
- Tretinoin results in increased cell differentiation, in HL-60 Cells, Neutrophils (PMID 12441127)
- Tretinoin results in increased cell differentiation, in Bone Marrow, Myeloid Cells, Cell Line, Tumor (PMID 10721769)
- Tretinoin results in increased cell differentiation, in Sympathetic Nervous System, Cell Line, Tumor (PMID 12180275)
- Tretinoin results in increased cell differentiation, in Cell Line, Tumor (PMID 16790237, 19138859, 21924320)
- Tretinoin results in increased cell differentiation, in Leukocytes, Cell Line, Tumor (PMID 15868907, 16572199)
- Tretinoin results in increased cell differentiation, in Brain, Cell Line, Tumor (PMID 8135827)
- Tretinoin results in increased cell differentiation, in Breast, Cell Line, Tumor (PMID 11519864)
- Tretinoin results in increased cell differentiation, in Myeloid Cells, Tumor Cells, Cultured (PMID 7812212)
- Tretinoin results in increased cell differentiation, in Neutrophils (PMID 10713328)
- Tretinoin results in increased cell differentiation, in Granulocyte Precursor Cells, Cell Line, Tumor (PMID 11876963, 12627849, 15454112)
- Tretinoin results in increased cell differentiation, in Neurons, Cell Line, Tumor (PMID 14599456, 16568081, 18336735)
- Tretinoin results in increased cell differentiation, in Neuroglia, Cell Line, Tumor (PMID 16947022, 17701358, 17960384)
- Tretinoin results in increased cell differentiation, in Muscles, Cell Line, Tumor (PMID 16283617)
- Tretinoin results in increased cell differentiation, in Nervous System, Cell Line, Tumor (PMID 15081873)
- Tretinoin results in increased cell differentiation, in Muscle Cells, Cell Line, Tumor (PMID 7599791)
- Tretinoin results in increased cell differentiation, in U937 Cells (PMID 17656649, 9020066)
- Tretinoin results in increased cell differentiation, in Myeloid Cells (PMID 17217047)
- Tretinoin results in increased cell differentiation, in Bone Marrow, Cell Line, Tumor (PMID 29163777, 34058077)
- Tretinoin results in increased cell differentiation, in Blood, Cell Line, Tumor (PMID 29774349, 36894687)
- Tretinoin results in increased cell differentiation, in Blood, Tumor Cells, Cultured (PMID 36894687)
- Tretinoin results in increased cell differentiation, in Spleen, Blood, Cell Line, Tumor (PMID 36894687)
- [Tretinoin results in increased cell differentiation] affects the reaction [Clozapine results in increased expression of FASLG], in HL-60 Cells (PMID 16510162)
- [Tretinoin results in increased cell differentiation] promotes the reaction [enterotoxin B, staphylococcal results in increased cell population proliferation], in Dendritic Cells, T-Lymphocytes (PMID 15454112)
- [Tretinoin results in increased cell differentiation] which results in increased expression of PXN, in HL-60 Cells (PMID 9081214)
- tributyrin promotes the reaction [Tretinoin results in increased cell differentiation], in Granulocyte Precursor Cells, Cell Line, Tumor (PMID 11876963)
- U 0126 inhibits the reaction [Gefitinib promotes the reaction [Tretinoin results in increased cell differentiation]], in HL-60 Cells (PMID 18305561)
- Arsenic Trioxide promotes the reaction [Tretinoin results in decreased cell growth], in Breast, Cell Line, Tumor (PMID 30093655)
- Arsenic Trioxide promotes the reaction [Tretinoin results in decreased cell growth], in Breast, Tumor Cells, Cultured (PMID 30093655)
- HSF1 protein affects the reaction [[sodium arsenite co-treated with Tretinoin] results in decreased cell growth], in MCF-7 Cells (PMID 30309986)
- HSF1 protein affects the reaction [Tretinoin results in decreased cell growth], in MCF-7 Cells (PMID 30309986)
- [Hydrogen Peroxide co-treated with Tretinoin] results in decreased cell growth, in MCF-7 Cells (PMID 30309986)
- Hydrogen Peroxide promotes the reaction [Tretinoin affects the reaction [HSF1 protein affects cell growth]], in MCF-7 Cells (PMID 30309986)
- sodium arsenite affects the reaction [HSF1 protein affects the reaction [Tretinoin results in decreased cell growth]], in MCF-7 Cells (PMID 30309986)
- [sodium arsenite co-treated with Tretinoin] results in decreased cell growth, in MCF-7 Cells (PMID 30309986)
- Tretinoin affects the reaction [HSF1 protein affects cell growth], in MCF-7 Cells (PMID 30309986)
- Tretinoin promotes the reaction [2-bromopalmitate results in decreased cell growth], in Blood, Cell Line, Tumor (PMID 30076181)
- Tretinoin promotes the reaction [Arsenic Trioxide results in decreased cell growth], in Breast, Cell Line, Tumor (PMID 30093655)
- Tretinoin promotes the reaction [Arsenic Trioxide results in decreased cell growth], in Breast, Tumor Cells, Cultured (PMID 30093655)
- Tretinoin promotes the reaction [Hydrogen Peroxide affects the reaction [HSF1 protein affects cell growth]], in MCF-7 Cells (PMID 30309986)
- Tretinoin results in decreased cell growth, in MCF-7 Cells (PMID 30309986)
- Tretinoin results in decreased cell growth, in Blood, Cell Line, Tumor (PMID 28961318, 30076181)
- Tretinoin results in decreased cell growth, in HL-60 Cells (PMID 28961318)
- Tretinoin results in decreased cell growth, in Breast, Cell Line, Tumor (PMID 30093655)
- Tretinoin results in decreased cell growth, in Breast, Tumor Cells, Cultured (PMID 30093655)
- Tretinoin results in decreased cell growth, in Cervix Uteri, Cell Line, Tumor (PMID 38251951)
- [Tretinoin results in decreased susceptibility to Carbonyl Cyanide m-Chlorophenyl Hydrazone] inhibits the reaction [Carbonyl Cyanide m-Chlorophenyl Hydrazone results in decreased cell growth], in Neurons, Cell Line, Tumor (PMID 28688199)
- [Tretinoin results in decreased susceptibility to Oxidopamine] inhibits the reaction [Oxidopamine results in decreased cell growth], in Neurons, Cell Line, Tumor (PMID 28688199)
- ARHGDIB protein inhibits the reaction [Tretinoin results in decreased cell migration], in HL-60 Cells (PMID 36793247)
- Arsenic Trioxide promotes the reaction [Tretinoin results in decreased cell migration], in Breast, Cell Line, Tumor (PMID 30093655)
- Tretinoin promotes the reaction [Arsenic Trioxide results in decreased cell migration], in Breast, Cell Line, Tumor (PMID 30093655)
- Tretinoin results in decreased cell migration, in Breast, Cell Line, Tumor (PMID 30093655)
- Tretinoin results in decreased cell migration, in HL-60 Cells (PMID 36793247)
- 4-(4-fluorophenyl)-2-(4-hydroxyphenyl)-5-(4-pyridyl)imidazole inhibits the reaction [Tretinoin promotes the reaction [CPG-oligonucleotide results in increased cell population proliferation]], in B-Lymphocytes, Cells, Cultured (PMID 17209053)
- [Alitretinoin co-treated with Tretinoin co-treated with Calcitriol] results in increased cell population proliferation, in Keratinocytes, Cells, Cultured (PMID 8950452)
- [Alitretinoin co-treated with Tretinoin] results in increased cell population proliferation, in Keratinocytes, Cells, Cultured (PMID 8950452)
- anacardic acid inhibits the reaction [Tretinoin affects cell population proliferation], in Bone and Bones, Cell Line, Tumor (PMID 24819975)
- anacardic acid inhibits the reaction [Tretinoin results in decreased cell population proliferation], in HL-60 Cells (PMID 24819975)
